ModelSEED biochemistry: EC 2.-.-

4 reactions.

3'-Amino-3'-deoxy-AMP => 3'-Keto-3'-deoxy-AMP
  R05670, rxn03940; EC 2.-.-.-; KEGG R05670; not balanced as written (MI:H:4/N:1/O:-1|CI:1)
S-Adenosyl-L-methionine + N-Acetyl-N6,N6,O-tridemethylpuromycin-5'-phosphate <=> S-Adenosyl-homocysteine + H+ + N-Acetyl-N6,O-didemethylpuromycin-5'-phosphate
  R05673, rxn03943; EC 2.-.-.-; KEGG R05673
S-Adenosyl-L-methionine + N-Acetyl-N6,O-didemethylpuromycin-5'-phosphate <=> S-Adenosyl-homocysteine + H+ + N-Acetyl-O-demethylpuromycin-5'-phosphate
  R05674, rxn03944; EC 2.-.-.-; KEGG R05674
ADP-L-glycero-D-manno-heptose + heptosyl-kdo2-lipidA <=> ADP + H+ + heptosyl-heptosyl-kdo2-lipidA
  RXN0-5061.c, rxn08711; EC 2.-.-.-; MetaCyc RXN0-5061; BiGG HEPT2; also called heptosyltransferase II (LPS core synthesis)